One lipid class (a kind of branched-chain fatty acid), from SwissLipids.
SMILES: CC([*])CC([O-])=O

Name of this entry: 3-methyl fatty acid.